A compound

Properties
  Formula: C17H24N2O14
  Exact mass: 480.1228
  Mol weight: 480.38

Reactions
  N5-Citryl-D-ornithine + Citrate + ATP <=> this compound + AMP + Diphosphate (R12354, EC 6.3.2.57)

Pathways
  Biosynthesis of various siderophores (map00975)
  Metabolic pathways (map01100)
  Biosynthesis of secondary metabolites (map01110)

Modules
  Staphyloferrin A biosynthesis, L-ornithine => this compound (M00876)

Classification
  Secondary metabolites in pathway maps [br08011.html] > Biosynthetic pathways and modules of secondary metabolites

This compound is Staphyloferrin A.
KEGG compound C22102

Cross-references
  CAS: 127902-98-1
  PubChem: 384585160
